Diagram illustrating the signaling mechanism of how CARD9 may be inhibiting apoptosis from TNF-alpha
Proteomic Analysis of Shear Stress-Mediated Protection from TNF-alpha in Endothelial Cells. Julie K. Freed, et al. Microcirculation. ;17(4):259-270. PMC3712086, F5

Diagram illustrating the signaling mechanism of how CARD9 may be inhibiting apoptosis from TNF-alpha. Upon binding of TNF-alpha to TNFR1, the receptor trimerizes and activates 1 of 2 signaling cascades. Activation of the FADD pathway results in further activation of a caspase cascade resulting in apoptosis. Activation of the TRADD pathway results in activation of NF-KB which signals to the nucleus to increase the number of survival proteins resulting in cell proliferation. Shear stress is known to result in phosphorylation of IκB, thus releasing NF-KB from its inhibitory state in order to signal to the nucleus. Our study suggests that CARD9 is one of the survival proteins that may be interacting with the caspase-induced pathway of TNF-alpha, thus protecting endothelial cells from apoptosis during chronic shear.

Automatic matches of the figure's words to Homo sapiens gene names (unchecked): TRADD, FADD, TRAF2, CARD9
